Organism: Homo sapiens

Ligands in cell-cell communication lists:
Paclitaxel: listed by MetaLinksDB; metabolite inhibition; score 951; metabolite activation

Receptor: ABCC10
Protein name: ATP-binding cassette sub-family C member 10